Lactb: innate immunity interactions
Curated in InnateDB. Organism: Mus musculus.

Cd40 physically associates with Lactb (physical association). anti bait coimmunoprecipitation, T cell, spleen, PMID 22685601